Organism: Bacillus cereus (strain ZK / E33L)

Member: Phosphate acyltransferase, gene plsX (BCE33L3612), UniProt Q636H3, EC 2.3.1.274
  a fatty acyl-[ACP] + phosphate = an acyl phosphate + holo-[ACP] [RHEA:42292]
  Location: Cytoplasm
  Function: Catalyzes the reversible formation of acyl-phosphate (acyl-PO(4)) from acyl-[acyl-carrier-protein] (acyl-ACP). This enzyme utilizes acyl-ACP as fatty acyl donor, but not acyl-CoA.
  Evidence for the pathway: by sequence model
Member: Glycerol-3-phosphate acyltransferase 1, gene plsY1 (BCE33L2216), UniProt Q63BB0, EC 2.3.1.275
  an acyl phosphate + sn-glycerol 3-phosphate = a 1-acyl-sn-glycero-3-phosphate + phosphate [RHEA:34075]
  Location: Cell membrane; Multi-pass membrane protein
  Function: Catalyzes the transfer of an acyl group from acyl-phosphate (acyl-PO(4)) to glycerol-3-phosphate (G3P) to form lysophosphatidic acid (LPA). This enzyme utilizes acyl-phosphate as fatty acyl donor, but not acyl-CoA or acyl-ACP.
  Evidence for the pathway: by sequence model
Member: Glycerol-3-phosphate acyltransferase 2, gene plsY2 (BCE33L3311), UniProt Q637M1, EC 2.3.1.275
  an acyl phosphate + sn-glycerol 3-phosphate = a 1-acyl-sn-glycero-3-phosphate + phosphate [RHEA:34075]
  Location: Cell membrane; Multi-pass membrane protein
  Evidence for the pathway: by sequence model

Pathway: phospholipid metabolism (lipid metabolism) in Bacillus cereus (strain ZK / E33L).
